Kinetic measurements of one enzymatic reaction
Ovis aries: 2-oxoaldehyde dehydrogenase (NAD+) (EC 1.2.1.23). Source: Alpha-keto aldehyde dehydrogenase, an enzyme that catalyzes the enzymic oxidation of methylglyoxal to pyruvate (PMID 4383524).
  forward direction; tissue liver; rate law Michaelis-Menten; pH 8.5, 30 °C; concentration(Phenylglyoxal) 0.0008 to 0.004 M, concentration(NAD+) 0.00054 M, concentration(unknown compound) 0.1 mg/ml, Vmax 4.833e-06 mol s^-1 g^-1, Km(Phenylglyoxal) 0.0015 M

Reaction: NAD+ + H2O + Phenylglyoxal <-> NADH + H+ + alpha-Oxo-benzeneacetic acid (SABIO-RK)